Organism: Homo sapiens
Source: CORUM
Cell line: 293T cells; HT-1080 cells
Purification: anti tag coimmunoprecipitation
Reference: PMID 22291036

Subunits (3):
- PTK2 (protein tyrosine kinase 2): Focal adhesion kinase 1
- MMP14 (matrix metallopeptidase 14): Matrix metalloproteinase-14
- BCAR1 (BCAR1 scaffold protein, Cas family member): Breast cancer anti-estrogen resistance protein 1

Complex: BCAR1-MMP14-PTK2 complex
Invasive matrix degradation at focal adhesions occurs via protease recruitment by the FAK-p130Cas-MT1 complex
Synonyms: FAK–p130Cas–MT1 complex
Functions: regulation of extracellular matrix disassembly
Disease: Disruption of the FAK-p130Cas-MT1 complex impairs tumor cell invasion in vitro
Drugs: Lorlatinib, a tyrosine kinase inhibitor and ROS1 inhibitor, impacts focal adhesion signaling (PMID: 37848034).
